Pathway figure: Dynamical modeling of miR-34a, miR-449a, and miR-16 reveals numerous DDR signaling pathways regulating senescence, autophagy, and apoptosis in HeLa cells
Paper: Dynamical modeling of miR-34a, miR-449a, and miR-16 reveals numerous DDR signaling pathways regulating senescence, autophagy, and apoptosis in HeLa cells. Shantanu Gupta, et al. Sci Rep. 2022;12:4911. PMC8941124, F7
Possible Homo sapiens genes, matched automatically to the figure's text: DRAM1, BAX, ATM, BMI1, CDC25A, PACS1, BCL2, MYC, ULK1

Caption: Comprehensive molecular mechanisms of transfection of miRNAs on tumor growth and proliferation in HeLa cells. (A) Transfection of miR-16-induced DNA damage in cells by targeting Wip1 and Cdc25A. Once DNA damage is triggered in cells it may regulate p53-dependent or independent molecular mechanisms at the functional G1/S checkpoint. miR-16 directly targets mTOR1/2 induced autophagic cell death,. Whereas miR-16 controls the senescent phenotype by targeting BMI1, which regulates p21 expression. Whereas, miR-16 regulates apoptotic cell death by targeting Bcl2, which triggers BAX/Caspase expression. On the other hand, transfection of miR-16 regulates cell fate through the p53. miR-16 accelerated the p53 pathway and then, p53 induces autophagic cell death through DRAM1. Senescence by induction of p21 while apoptotic through induction of BAX/Caspase. (B) Transfection of miR-34-induced DNA damage in cells by targeting PACS1 and Cdc25A,. Once DNA damage is triggered in cells it may control p53-dependent or independent molecular mechanisms at the functional G1/S checkpoint. miR-34 directly targets mTOR2 induced autophagic cell death. Whereas miR-34a regulates the senescent phenotype by targeting Myc, which regulates p21 expression. Whereas, miR-34a rules apoptotic cell death by targeting Bcl2, which triggers BAX/Caspase expression. On the other hand, transfection of miR-34 coordinates cell fate through the p53. miR-34 stimulated the p53 pathway and then, p53 induces autophagic cell death through DRAM1. Senescence by induction of p21 while apoptotic through the introduction of BAX/Caspase. (C) Transfection of miR-449a-induced DNA damage in cells by targeting PACS1 and Cdc25A,. Once DNA damage is generated in cells it may control p53-dependent or independent molecular mechanisms at the functional G1/S checkpoint. miR-449a controls the senescent phenotype by targeting Myc, which modulates p21 expression. Whereas, miR-449a rules apoptotic cell death by targeting Bcl2, which triggers BAX/Caspase expression. On the other hand, transfection of miR-449a regulates cell fate through the p53. miR-449a activated the p53 pathway and then, p53 induces senescence by the activation of p21, while triggers the apoptosis by the activation of BAX/Caspase. On the right, p53-independent molecular mechanisms of cell fate decisions such as autophagy, senescence, and apoptosis. On the left, p53-dependent molecular mechanisms of cell fate determination (autophagy, senescence, and apoptosis). Red-hammer head arrows represent inhibitions, while blue arrows indicate activation, respectively.
